Text mining of the figure suggests these Homo sapiens genes: APC, GSK3B, CTNNB1, TCF4

Caption: Model for THD on a crosstalk in Fzd/GSK3β/β-catenin/P62 axis. A working model summarizing the possible pathways obtained in various studies (References [,] and this study) revealed a regulatory feedback mechanism that places β-catenin-LC3 II/P62-caspase-8 in a loop of proliferation, autophagy, and apoptosis, with implications for THD antipsychotics targeting of these pathways for GBM cells to THD. Route 1, without THD; route 2, with THD; and dashed red lines indicate possible mechanisms (for details, see the Discussion .).
Paper: Thioridazine Enhances P62-Mediated Autophagy and Apoptosis Through Wnt/β-Catenin Signaling Pathway in Glioma Cells. Cheng-Wei Chu, et al. Int J Mol Sci. 2019 Feb;20(3):473. PMC6386927, F6
Pathway figure: THD on a crosstalk in Fzd/GSK3B/Beta-catenin/P62 axis
